SynGO synapse annotation of Rpl35a
GO-CAM causal activity model. Organism: Mus musculus.
Rationale: 14/5/2018 Pim rule: NAS_CPLX_2 rationale: Polyribosomes are present in dendritic spines (PMID:12165474, electron microscopy). The ribosome is the central holoenzyme in the process of "translation (GO:0006412)". RL35A is a generally accepted constituent of the ribosome that together with other ribosomal subunits contributes to the intrinsic activity of the ribosomal complex.. No functions of RL35A are known independent from the ribosomal complex. Inference to term "translation (GO:0006412)" occurs_in "postsynapse (GO:0098794:)" is trivial. C_ref CC: PMID:12165474 (dendritic spine head) P_inf CC: SynGO ID #3170 P_inf CC additional: - Distler et al.(2014), PMID:25211037, Table S1, prep:synapse Complex membership: RL35A protein is a fixed member of the 60S ribosomal subunit complex. - Shown in crystal structure (PMID:28138070, see Fig.1, name: el33) - GO annotations to "structural constituent of ribosome (GO:0003735)" (ISO and IEA). Experimental description: "In-depth protein profiling of the postsynaptic density from mouse hippocampus using data-independent acquisition proteomics."

Annotated activities:
1. activity of Rpl35a [author statement without traceable support: PMID 25211037]
   part of: translation at postsynapse [PMID 25211037]

Gene products: Rpl35a